Curated chemical-gene interactions, Comparative Toxicogenomics Database (part 1 of 2)
Organism: Rattus norvegicus

The compound results in increased expression of protein:
- Dnm1l, Hspa5, Hspa9, Mfn1, Vdac1 (PMID 37116597)
- Bax, Casp3, Il1b (PMID 38513929)
- Ccnd1, Cdk4 (PMID 21827787)
- Il6, Nfe2l2 (PMID 39326639)
- Nos2, Tnf (PMID 36509115)
- Pick1 (PMID 29753867)

The compound results in decreased expression of protein:
- Bcl2, Nfe2l2 (PMID 38513929)
- Mki67, Rb1 (PMID 21827787)
- Bdnf (PMID 29753867)
- Cat (PMID 20448265)
- Creb1 (PMID 39326639)
- Itpr1 (PMID 37116597)
- Sirt1 (PMID 18538940)

The compound results in decreased expression of mRNA:
- Eno2, Penk, Sod1, Sod2, Tac1 (PMID 17672854)
- Bcl2 (PMID 21945202)
- Bcl2l1 (PMID 21827809)
- Gria2 (PMID 29753867)

The compound results in decreased phosphorylation of protein:
- Akt1, Creb1, Gsk3b (PMID 29753867)
- Mapk1, Mapk3, Ntrk2 (PMID 36509115)

The compound results in increased expression of mRNA:
- Nos2, Ptgs2, Tnf (PMID 22871521)
- Bax, Gapdh (PMID 21827809)
- Bad (PMID 21945202)

The compound results in increased activity of protein:
- Casp2, Casp3, Casp8, Casp9 (PMID 15571979)
- Ache (PMID 25445565)

The compound results in decreased activity of protein:
- Cat (PMID 20305041)
- Gsr (PMID 21945202)
- Hmox1 (PMID 38513929)

The compound affects the localization of protein:
- Bax (PMID 11080188)
- Mapt (PMID 17634376)

The compound results in increased phosphorylation of protein:
- Jak2 (PMID 38513929)
- Rela (PMID 36509115)

The compound results in increased cleavage of protein:
- Casp3 (PMID 21945202)

The compound affects the expression of mRNA:
- Cnr1 (PMID 15640759)

The compound affects the expression of protein:
- Syp (PMID 37116597)

Interactions in context:
- saroglitazar inhibits the reaction [the compound results in increased activity of ACHE protein] (PMID 39326639)
- thymoquinone inhibits the reaction [the compound results in increased activity of ACHE protein] (PMID 27206696)
- trandolapril inhibits the reaction [the compound results in increased activity of ACHE protein] (PMID 25445565)
- methyllycaconitine inhibits the reaction [Tropisetron inhibits the reaction [the compound results in decreased phosphorylation of AKT1 protein]] (PMID 38513929)
- N(6)-cyclohexyladenosine inhibits the reaction [the compound results in decreased phosphorylation of AKT1 protein] (PMID 36509115)
- Topiramate inhibits the reaction [the compound results in decreased phosphorylation of AKT1 protein] (PMID 29753867)
- Tropisetron inhibits the reaction [the compound results in decreased phosphorylation of AKT1 protein] (PMID 38513929)
- naringin inhibits the reaction [the compound results in increased expression of BAD mRNA] (PMID 21945202)
- Ginkgo biloba extract inhibits the reaction [the compound results in increased expression of BAX mRNA] (PMID 21827809)
- methyllycaconitine inhibits the reaction [Tropisetron inhibits the reaction [the compound results in increased expression of BAX protein]] (PMID 38513929)
- naringin inhibits the reaction [the compound results in increased expression of BAX mRNA] (PMID 21945202)
- [Tacrolimus co-treated with the compound] affects the localization of BAX protein (PMID 15571979)
- Tropisetron inhibits the reaction [the compound results in increased expression of BAX protein] (PMID 38513929)
- ursodoxicoltaurine inhibits the reaction [the compound affects the localization of BAX protein] (PMID 11080188)
- BCL2 protein promotes the reaction [BDNF protein results in decreased susceptibility to the compound] (PMID 19428112)
- methyllycaconitine inhibits the reaction [Tropisetron inhibits the reaction [the compound results in decreased expression of BCL2 protein]] (PMID 38513929)
- naringin inhibits the reaction [the compound results in decreased expression of BCL2 mRNA] (PMID 21945202)
- [Tacrolimus co-treated with the compound] affects the localization of BCL2 protein (PMID 15571979)
- Tropisetron inhibits the reaction [the compound results in decreased expression of BCL2 protein] (PMID 38513929)
- Ginkgo biloba extract inhibits the reaction [the compound results in decreased expression of BCL2L1 mRNA] (PMID 21827809)
- BDNF protein results in decreased susceptibility to the compound (PMID 19428112)
- Dinitrochlorobenzene inhibits the reaction [BDNF protein results in decreased susceptibility to the compound] (PMID 19428112)
- KT 5823 inhibits the reaction [BDNF protein results in decreased susceptibility to the compound] (PMID 19428112)
- N(6)-cyclohexyladenosine inhibits the reaction [the compound results in decreased expression of BDNF protein] (PMID 36509115)
- saroglitazar inhibits the reaction [the compound results in decreased expression of BDNF protein] (PMID 39326639)
- Topiramate inhibits the reaction [the compound results in decreased expression of BDNF protein] (PMID 29753867)
- methyllycaconitine inhibits the reaction [Tropisetron inhibits the reaction [the compound results in increased expression of CASP3 protein]] (PMID 38513929)
- naringin inhibits the reaction [the compound results in increased cleavage of CASP3 protein] (PMID 21945202)
- Tacrolimus inhibits the reaction [the compound results in increased activity of CASP3 protein] (PMID 15571979)
- Topiramate inhibits the reaction [the compound results in increased activity of CASP3 protein] (PMID 29753867)
- Tropisetron inhibits the reaction [the compound results in increased expression of CASP3 protein] (PMID 38513929)
- the compound affects the reaction [Ethanol affects the expression of CAT protein] (PMID 31550440)
- the compound affects the reaction [[lead acetate results in increased abundance of Lead] affects the reaction [Ethanol affects the expression of CAT protein]] (PMID 31550440)
- the compound affects the reaction [[lead acetate results in increased abundance of Lead] which affects the expression of CAT protein] (PMID 31550440)
- Cyclosporine inhibits the reaction [the compound results in decreased expression of CAT protein] (PMID 20448265)
- naringin inhibits the reaction [the compound results in decreased activity of CAT protein] (PMID 21945202)
- Nitric Oxide promotes the reaction [Sertraline inhibits the reaction [the compound results in decreased activity of CAT protein]] (PMID 20305041)
- Nitric Oxide promotes the reaction [Venlafaxine Hydrochloride inhibits the reaction [the compound results in decreased activity of CAT protein]] (PMID 20305041)
- Sertraline inhibits the reaction [the compound results in decreased activity of CAT protein] (PMID 20305041)
- thymoquinone analog inhibits the reaction [the compound results in decreased activity of CAT protein] (PMID 27206696)
- thymoquinone inhibits the reaction [the compound results in decreased activity of CAT protein] (PMID 27206696)
- trandolapril inhibits the reaction [the compound results in decreased activity of CAT protein] (PMID 25445565)
- Venlafaxine Hydrochloride inhibits the reaction [the compound results in decreased activity of CAT protein] (PMID 20305041)
- N(6)-cyclohexyladenosine inhibits the reaction [the compound results in decreased phosphorylation of CREB1 protein] (PMID 36509115)
- saroglitazar inhibits the reaction [the compound results in decreased expression of CREB1 protein] (PMID 39326639)
- Topiramate inhibits the reaction [the compound results in decreased phosphorylation of CREB1 protein] (PMID 29753867)
- Cannabidiol inhibits the reaction [the compound results in decreased expression of ENO2 mRNA] (PMID 17672854)
- Ginkgo biloba extract inhibits the reaction [the compound results in increased expression of GAPDH mRNA] (PMID 21827809)
- [naringin co-treated with the compound] results in increased expression of GCLC mRNA (PMID 22871521)
- Topiramate inhibits the reaction [the compound results in decreased expression of GRIA2 mRNA] (PMID 29753867)
- GRIN2B protein results in increased susceptibility to the compound (PMID 16919272)
- Topiramate inhibits the reaction [the compound results in decreased phosphorylation of GSK3B protein] (PMID 29753867)
- naringin inhibits the reaction [the compound results in decreased activity of GSR protein] (PMID 21945202)
- thymoquinone analog inhibits the reaction [the compound results in decreased activity of GSR protein] (PMID 27206696)
- thymoquinone inhibits the reaction [the compound results in decreased activity of GSR protein] (PMID 27206696)
- [naringin co-treated with the compound] results in increased expression of GSTP1 mRNA (PMID 22871521)
- methyllycaconitine inhibits the reaction [Tropisetron inhibits the reaction [the compound results in decreased activity of HMOX1 protein]] (PMID 38513929)
- [naringin co-treated with the compound] results in increased expression of HMOX1 mRNA (PMID 22871521)
- Tropisetron inhibits the reaction [the compound results in decreased activity of HMOX1 protein] (PMID 38513929)
- methyllycaconitine inhibits the reaction [Tropisetron inhibits the reaction [the compound results in increased expression of IL1B protein]] (PMID 38513929)
- Tropisetron inhibits the reaction [the compound results in increased expression of IL1B protein] (PMID 38513929)
- saroglitazar inhibits the reaction [the compound results in increased expression of IL6 protein] (PMID 39326639)
- methyllycaconitine inhibits the reaction [Tropisetron inhibits the reaction [the compound results in increased phosphorylation of JAK2 protein]] (PMID 38513929)
- Tropisetron inhibits the reaction [the compound results in increased phosphorylation of JAK2 protein] (PMID 38513929)
- N(6)-cyclohexyladenosine inhibits the reaction [the compound results in decreased phosphorylation of MAPK1 protein] (PMID 36509115)
- N(6)-cyclohexyladenosine inhibits the reaction [the compound results in decreased phosphorylation of MAPK3 protein] (PMID 36509115)
- methyllycaconitine inhibits the reaction [Tropisetron inhibits the reaction [the compound results in decreased expression of NFE2L2 protein]] (PMID 38513929)
- [naringin co-treated with the compound] affects the localization of NFE2L2 protein (PMID 22871521)
- saroglitazar inhibits the reaction [the compound results in increased expression of NFE2L2 protein] (PMID 39326639)
- Tropisetron inhibits the reaction [the compound results in decreased expression of NFE2L2 protein] (PMID 38513929)
- N(6)-cyclohexyladenosine inhibits the reaction [the compound results in increased expression of NOS2 protein] (PMID 36509115)
- naringin inhibits the reaction [the compound results in increased expression of NOS2 mRNA] (PMID 22871521)
- [naringin co-treated with the compound] results in increased expression of NQO1 mRNA (PMID 22871521)
- N(6)-cyclohexyladenosine inhibits the reaction [the compound results in decreased phosphorylation of NTRK2 protein] (PMID 36509115)
- Cannabidiol inhibits the reaction [the compound results in decreased expression of PENK mRNA] (PMID 17672854)
- Topiramate inhibits the reaction [the compound results in increased expression of PICK1 protein] (PMID 29753867)
- naringin inhibits the reaction [the compound results in increased expression of PTGS2 mRNA] (PMID 22871521)
- methyllycaconitine inhibits the reaction [Tropisetron inhibits the reaction [the compound results in increased phosphorylation of RELA protein]] (PMID 38513929)
- N(6)-cyclohexyladenosine inhibits the reaction [the compound results in increased phosphorylation of RELA protein] (PMID 36509115)
- Tropisetron inhibits the reaction [the compound results in increased phosphorylation of RELA protein] (PMID 38513929)
- Cannabidiol inhibits the reaction [the compound results in decreased expression of SOD1 mRNA] (PMID 17672854)
- Cannabidiol inhibits the reaction [the compound results in decreased expression of SOD2 mRNA] (PMID 17672854)
- Bezafibrate affects the reaction [the compound affects the expression of SYP protein] (PMID 37116597)
- Cannabidiol inhibits the reaction [the compound results in decreased expression of TAC1 mRNA] (PMID 17672854)
- methyllycaconitine inhibits the reaction [Tropisetron inhibits the reaction [the compound results in increased expression of TNF protein]] (PMID 38513929)
- N(6)-cyclohexyladenosine inhibits the reaction [the compound results in increased expression of TNF protein] (PMID 36509115)
- naringin inhibits the reaction [the compound results in increased expression of TNF mRNA] (PMID 22871521)
- Tropisetron inhibits the reaction [the compound results in increased expression of TNF protein] (PMID 38513929)

Effects on cell and tissue processes:
- the compound results in decreased adult locomotory behavior (PMID 29753867)
- Topiramate inhibits the reaction [the compound results in decreased adult locomotory behavior] (PMID 29753867)
- the compound results in increased apoptotic process, in Cerebellar Cortex, Neurons, Cells, Cultured (PMID 15571979)
- the compound results in increased apoptotic process, in Neurons, Cell Line, Transformed (PMID 11080188)
- the compound results in increased apoptotic process, in Corpus Striatum (PMID 11573988)
- Tacrolimus inhibits the reaction [the compound results in increased apoptotic process], in Cerebellar Cortex, Neurons, Cells, Cultured (PMID 15571979)
- ursodoxicoltaurine inhibits the reaction [the compound results in increased apoptotic process], in Neurons, Cell Line, Transformed (PMID 11080188)
- ursodoxicoltaurine inhibits the reaction [the compound results in increased apoptotic process], in Corpus Striatum (PMID 11573988)
- the compound affects astrocyte activation, in Brain (PMID 36509115)
- N(6)-cyclohexyladenosine inhibits the reaction [the compound affects astrocyte activation], in Brain (PMID 36509115)
- [the compound affects cAMP metabolic process] which results in increased abundance of Cyclic AMP, in Brain (PMID 36509115)
- N(6)-cyclohexyladenosine inhibits the reaction [[the compound affects cAMP metabolic process] which results in increased abundance of Cyclic AMP], in Brain (PMID 36509115)
- the compound results in increased cell death, in Neostriatum, Neurons, Cell Line (PMID 12930891)
- the compound results in increased cell death, in Hippocampus, Neurons, Cells, Cultured (PMID 20561156)
- Minocycline inhibits the reaction [the compound results in increased cell death], in Neostriatum, Neurons, Cell Line (PMID 12930891)
- the compound inhibits the reaction [[Oxygen deficiency co-treated with Blood Glucose deficiency] results in decreased cellular glutamate homeostasis], in Hippocampus (PMID 29045497)
- the compound inhibits the reaction [[Oxygen deficiency co-treated with Blood Glucose deficiency] results in decreased cellular glutamate homeostasis], in Frontal Lobe (PMID 29045497)
- the compound results in decreased cellular respiration, in Corpus Striatum, Mitochondria (PMID 37116597)
- the compound results in decreased cognition (PMID 39326639)
- the compound results in decreased cytochrome-c oxidase activity, in Corpus Striatum, Mitochondria (PMID 37116597)
- Bezafibrate inhibits the reaction [the compound results in decreased cytochrome-c oxidase activity], in Corpus Striatum, Mitochondria (PMID 37116597)
- the compound affects detection of oxidative stress, in Corpus Striatum (PMID 37116597)
- [the compound affects detection of oxidative stress] which results in decreased abundance of Glutathione, in Corpus Striatum (PMID 37116597)
- [the compound affects detection of oxidative stress] which results in increased abundance of Malondialdehyde, in Corpus Striatum (PMID 37116597)
- Bezafibrate inhibits the reaction [[the compound affects detection of oxidative stress] which results in decreased abundance of Glutathione], in Corpus Striatum (PMID 37116597)
- the compound results in decreased dopamine biosynthetic process, in Brain, Corpus Striatum (PMID 29753867)
- Topiramate inhibits the reaction [the compound results in decreased dopamine biosynthetic process], in Brain, Corpus Striatum (PMID 29753867)
- [the compound affects dopamine metabolic process] which results in increased abundance of Dopamine, in Brain (PMID 36509115)
- N(6)-cyclohexyladenosine inhibits the reaction [[the compound affects dopamine metabolic process] which results in increased abundance of Dopamine], in Brain (PMID 36509115)
- the compound promotes the reaction [[[lead acetate results in increased abundance of Lead] which results in increased drinking behavior] which results in increased uptake of Ethanol] (PMID 31550440)
- the compound results in increased drinking behavior (PMID 31550440)
- [the compound results in increased drinking behavior] which results in increased uptake of Ethanol (PMID 31550440)
- the compound results in decreased gamma-aminobutyric acid biosynthetic process, in Brain, Corpus Striatum (PMID 29753867)
- Topiramate inhibits the reaction [the compound results in decreased gamma-aminobutyric acid biosynthetic process], in Brain, Corpus Striatum (PMID 29753867)
- the compound results in increased glutamate biosynthetic process, in Brain, Corpus Striatum (PMID 29753867)
- Topiramate inhibits the reaction [the compound results in increased glutamate biosynthetic process], in Brain, Corpus Striatum (PMID 29753867)
- [the compound affects glutamine metabolic process] which results in increased abundance of Glutamine, in Brain (PMID 36509115)

Compound: 3-nitropropionic acid (MeSH C015392)
